LINC01226 (Homo sapiens): relations recorded in Comparative Toxicogenomics Database

LINC01226 is affected by benzo[a]pyrene [PMID 27901495].